Monoamine GPCRs
Organism: Bos taurus. WikiPathways WP1076.
This pathway was inferred from Homo sapiens pathway WP58 with a 82.0% conversion rate.
Classified as: G protein mediated signaling pathway

G protein–coupled receptors (GPCRs) which are also known as seven-(pass)-transmembrane domain receptors, 7TM receptors, heptahelical receptors, serpentine receptor, and G protein–linked receptors (GPLR), constitute a large protein family of receptors that detect molecules outside the cell and activate internal signal transduction pathways and, ultimately, cellular responses. Coupling with G proteins, they are called seven-transmembrane receptors because they pass through the cell membrane seven times. Source: Wikipedia.


Monoamine GPCRs are Rhodopsin-like GPCRs that bind to monoamine neurotransmitters. Monoamine neurotransmitters.

Steps of the pathway (the order is not curated; it follows the arrows of the diagram):
1. (Acetylcholine, Muscarine) binds (CHRM3, CHRM2, CHRM1, CHRM4, CHRM5)
2. (Epinephrine, Norepinephrine) binds (ADRA2C, ADRA1A, ADRB3, ADRA1B, ADRA2A, ADRB1, ADRA2B, ADRA1D, ADRB2)
3. Histamine binds (HRH1, HRH2)
4. Dopamine binds (DRD3, DBDR (DRD5), DRD4, DRD2, DRD1)
5. Serotonin binds (HTR4, HTR5B, HTR6, HTR1D, HTR1E, HTR7, HTR2A, 5HTR1F, HTR5A, HTR2C, 5HTR2B, 5HTR1A, HTR1B)
6. DRD1 leads to [Gs Pathway]
7. 5HTR1A leads to [Gi/Go Pathway]
8. ADRA1A leads to [Gq/G11 Pathway]
9. HRH1 leads to [Gq/G11 Pathway]
10. CHRM1 leads to [Gq/G11 Pathway]
11. DRD2 leads to [Gi/Go Pathway]
12. HTR1B leads to [Gi/Go Pathway]
13. ADRA1B leads to [Gq/G11 Pathway]
14. HRH2 leads to [Gs Pathway]
15. CHRM2 leads to [Gi/Go Pathway]
16. DRD3 leads to [Gi/Go Pathway]
17. HTR1D leads to [Gi/Go Pathway]
18. ADRA1D leads to [Gq/G11 Pathway]
19. CHRM3 leads to [Gq/G11 Pathway]
20. DRD4 leads to [Gi/Go Pathway]
21. HTR1E leads to [Gi/Go Pathway]
22. ADRA2A leads to [Gi/Go Pathway]
23. ADRA2A leads to [Gq/G11 Pathway]
24. CHRM4 leads to [Gi/Go Pathway]
25. DBDR (DRD5) leads to [Gi/Go Pathway]
26. 5HTR1F leads to [Gi/Go Pathway]
27. ADRA2B leads to [Gi/Go Pathway]
28. CHRM5 leads to [Gq/G11 Pathway]
29. HTR2A leads to [Gq/G11 Pathway]
30. ADRA2C leads to [Gi/Go Pathway]
31. 5HTR2B leads to [Gq/G11 Pathway]
32. ADRB1 leads to [Gs Pathway]
33. HTR2C leads to [Gq/G11 Pathway]
34. ADRB2 leads to [Gs Pathway]
35. ADRB3 leads to [Gs Pathway]
36. HTR5A leads to [Gs Pathway]
37. HTR7 leads to [Gs Pathway]

Gene products (34): HRH1, ADRA2C, HTR4, DRD3, HRH2, CHRM3, ADRA1A, DRD5, HTR5B, DRD4, ADRB3, ADRA1B, CHRM2, HTR6, HTR1D, CHRM1, HTR1E, HTR7, CHRM4, DRD2, CHRM5, ADRA2A, HTR2A, HTR1F, DRD1, HTR5A, ADRB1, ADRA2B, HTR2C, HTR2B, HTR1A, ADRA1D, HTR1B, ADRB2

Small molecules: Serotonin (CAS 50-67-9), Epinephrine (HMDB0000068), Norepinephrine (HMDB0000216), Acetylcholine (HMDB0000895), Muscarine (CHEBI:7034), Histamine (CAS 51-45-6), Dopamine (CAS 62-31-7)

Linked pathways: Gi/Go Pathway; Gs Pathway; Gq/G11 Pathway
Diagram labels: Muscarinic Acetylcholine Receptors; Dopamine Receptors; Histamine Receptors; Serotonin Receptors; Adrenergic Receptors